Vitamin D and other differentiation-promoting agents as neoadjuvants for photodynamic therapy of cancer
Vitamin D and other differentiation-promoting agents as neoadjuvants for photodynamic therapy of cancer. Edward V. Maytin, et al. Photochem Photobiol. ;96(3):529-538. PMC7384449, F1

The heme synthetic pathway. Heme is a 4-ring porphyrin molecule that is a used as a cofactor in many kinds of enzymes, including hemoglobin. Its synthesis requires 8 enzymatic conversion steps (numbered 1–8). The necessary enzymes are ALAS, aminolevulinic acid synthase; ALAD, aminolevulinic acid dehydratase; PBGD, porphobilinogen deaminase; UCS, uroporphyrinogen III cosynthase; UDC, uroporphyrinogen decarboxylase; CPO, coproporphyrinogen oxidase; PPO, protoporphyrinogen oxidase; FC, ferrochelatase. In the final reaction step, catalyzed by ferrochelatase, an atom of iron is inserted into the protoporphyrin IX (PpIX) molecule. The system is normally shut off by negative feedback inhibition at the first step, but this can be bypassed by adding large amounts of exogenous 5-ALA, which leads to accumulation of high levels of PpIX. Adapted from ref. ().
